(S)-Mandelate
KEGG compound C01984
Also called: (S)-2-Hydroxy-2-phenylacetic acid; (S)-2-Hydroxy-2-phenylacetate; (S)-Mandelic acid

[Properties]
  Formula: C8H8O3
  Exact mass: 152.0473
  Mol weight: 152.15

[Reactions]
  (S)-Mandelate <=> (R)-Mandelate (R03791, EC 5.1.2.2)
  (S)-Mandelate + NAD+ <=> alpha-Oxo-benzeneacetic acid + NADH + H+ (R03792, EC 1.1.1.-)
  (S)-Mandelate + Acceptor <=> alpha-Oxo-benzeneacetic acid + Reduced acceptor (R03793, EC 1.1.99.31)
  (S)-Mandelate + Tetrahydropteridine + Oxygen <=> (S)-4-Hydroxymandelate + 4a-Hydroxy-5,6,7,8-tetrahydropteridine (R03794, EC 1.14.16.6)
  (S)-Mandelate + FMN <=> alpha-Oxo-benzeneacetic acid + Reduced FMN (R07664, EC 1.1.99.31)

[Pathways]
  Aminobenzoate degradation (map00627)
  Microbial metabolism in diverse environments (map01120)

[Classification]
  Anatomical Therapeutic Chemical (ATC) classification > B BLOOD AND BLOOD FORMING ORGANS > B05 BLOOD SUBSTITUTES AND PERFUSION SOLUTIONS > B05C IRRIGATING SOLUTIONS > B05CA Antiinfectives > B05CA06 Mandelic acid
  Anatomical Therapeutic Chemical (ATC) classification > J ANTIINFECTIVES FOR SYSTEMIC USE > J01 ANTIBACTERIALS FOR SYSTEMIC USE > J01X OTHER ANTIBACTERIALS > J01XX Other antibacterials > J01XX06 Mandelic acid

[Comment]
  ATC code: B05CA06 J01XX06
  Drug group: DG00185

[Cross-references]
  CAS: 17199-29-0
  PubChem: 5081
  KNApSAcK: C00037426
  PDB-CCD: SMN[PDBj]
  NIKKAJI: J74.069A
